TENT5B (family with sequence similarity 46, member B)
Signalling relations curated in SPIKE. Organism: Homo sapiens.

- Interacts with: ATXN1 (Y2H) [PMID 16713569, 17145710]